WP5414 (SBML model, repository wikipathways/SARS-CoV-2-WikiPathways)
Converted automatically from a diagram. The converter did not recognize some arrows, so a reaction below may stand for an inhibition or another kind of link.

Publication: PMID 30068361

Overview of the IDO metabolic pathway. Approximately 95% of L-tryptophan (Trp) is catabolized into kynurenine (Kyn) through three rate-limiting enzymes: tryptophan 2,3-dioxygenase (TDO) in the liver and indoleamine 2, 3-dioxygenase 1/2 (IDO1/2) in peripheral tissues. Kyn is converted to 3-hydroxykynurenine (3-HK) by kynurenine 3-monooxygenase (KMO), to anthranilic acid (AA) by kynureninase (KYNase), or to kynurenic acid (KYNA) by kynurenine aminotransferase (KAT). Next, catalyzed by KYNase, 3-HK is converted to 3-hydroxyanthranilic acid (3-HAA), which is further converted to quinolinic acid (QA), picolinic acid, nicotinamide adenine dinucleotide (NAD+), and other molecules.
Starting point: https://pfocr.wikipathways.org/figures/PMC6090955__13045_2018_644_Fig1_HTML.html
[-:-] Unknown node in line: BiopaxRef [-:-] Unknown node in line: BiopaxRef [STIMULATION:adef1] Invalid interaction type. [STIMULATION:eb571] Invalid interaction type. [STIMULATION:cf351] Invalid interaction type. [STIMULATION:bcddb] Invalid interaction type. [Label:bd00c] Label cannot be part of reaction. Tranforming to Unknown [Label:c6785] Label cannot be part of reaction. Tranforming to Unknown [-:-] Miriam data (PUBMED: 30068361) for eb713 already exists. Ignoring... [BiopaxReference:f0c] Biopax publication doesn't exist. [BiopaxReference:f0c] Biopax publication doesn't exist. [BiopaxReference:f0c] Biopax publication doesn't exist. [BiopaxReference:f0c] Biopax publication doesn't exist. [BiopaxReference:f0c] Biopax publication doesn't exist. [BiopaxReference:f0c] Biopax publication doesn't exist. [BiopaxReference:f0c] Biopax publication doesn't exist. [-:-] Miriam data (PUBMED: 30068361) for e2ccb already exists. Ignoring... [BiopaxReference:f0c] Biopax publication doesn't exist. [-:-] Miriam data (PUBMED: 30068361) for ff748 already exists. Ignoring... [BiopaxReference:f0c] Biopax publication doesn't exist. [BiopaxReference:f0c] Biopax publication doesn't exist. [-:-] Miriam data (PUBMED: 30068361) for cc419 already exists. Ignoring... [BiopaxReference:f0c] Biopax publication doesn't exist. [-:-] Miriam data (PUBMED: 30068361) for d7800 already exists. Ignoring...


Species
- KAT3: symbol species_0; initial 0; UniProt Q6YP21 KYAT3
- KYNU: symbol species_1; initial 0; UniProt Q16719 KYNU
- 3-Hydroxyanthranilic Acid: symbol species_2; initial 0; CHEBI:15793
- AADAT: symbol species_3; initial 0; UniProt Q8N5Z0 AADAT
- INFA: symbol species_4; initial 0
- Neopterin: symbol species_5; initial 0; cas 2009-64-5
- L-Tryptophan: symbol species_6; initial 0; CHEBI:16828
- Kynurenic Acid: symbol species_7; initial 0; CHEBI:18344
- ff680: symbol species_8; initial 0
- T23O: symbol species_9; initial 0; UniProt P48775 TDO2
- IDO1: symbol species_10; initial 0; UniProt P14902 IDO1
- IFNG: symbol species_11; initial 0; UniProt P01579 IFNG
- Pro-inflammatory
cytokines: symbol species_12; initial 0
- Anthranilic Acid: symbol species_13; initial 0; CHEBI:30754
- Kynurenine: symbol species_14; initial 0; CHEBI:57959
- IDO2: symbol species_15; initial 0; UniProt Q6ZQW0 IDO2
- a00e3: symbol species_16; initial 0
- Glucocorticoid stimuli: symbol species_17; initial 0
- Picolinic Acid: symbol species_18; initial 0; CHEBI:28747
- TNFA: symbol species_19; initial 0; UniProt P01375 TNF
- Activation of inflammation
and generation of ROS: symbol species_20; initial 0
- 3-Hydroxykynurenine: symbol species_21; initial 0; CHEBI:1547
- KMO: symbol species_22; initial 0; UniProt O15229 KMO
- KAT1: symbol species_23; initial 0; UniProt Q16773 KYAT1
- NAD+: symbol species_24; initial 0; CHEBI:13389
- AATM: symbol species_25; initial 0; UniProt P00505 GOT2
- Quinolinic Acid: symbol species_26; initial 0; CHEBI:16675

Reactions
1. cc419 (biochemical reaction): Kynurenine => Kynurenic Acid
   catalyst: ff680
   PMID 30068361, PMID 33724837
2. e2ccb (biochemical reaction): Kynurenine => 3-Hydroxykynurenine
   catalyst: KMO
   PMID 30068361, PMID 33724837
3. ff748 (biochemical reaction): L-Tryptophan => Kynurenine
   catalyst: a00e3
   PMID 30068361, PMID 33724837
4. aa27e (catalysis): Quinolinic Acid => NAD+
   PMID 30068361
5. c1d73 (biochemical reaction): Quinolinic Acid => Activation of inflammation
and generation of ROS
   PMID 33724837
6. d4385 (biochemical reaction): 3-Hydroxyanthranilic Acid => Picolinic Acid
   PMID 30068361
7. bcddb: Pro-inflammatory
cytokines => IDO1
   PMID 33724837
8. fefba (biochemical reaction): 3-Hydroxyanthranilic Acid => Quinolinic Acid
   PMID 30068361
9. cf351: Pro-inflammatory
cytokines => IDO2
   PMID 33724837
10. adef1: Glucocorticoid stimuli => T23O
   PMID 33724837
11. eb571: Pro-inflammatory
cytokines => Neopterin
   PMID 33724837
12. d7800 (biochemical reaction): 3-Hydroxykynurenine => 3-Hydroxyanthranilic Acid
   catalyst: KYNU
   PMID 30068361, PMID 33724837
13. eb713 (biochemical reaction): Kynurenine => Anthranilic Acid
   catalyst: KYNU
   PMID 30068361
14. dce43 (biochemical reaction): Anthranilic Acid => 3-Hydroxykynurenine
   PMID 30068361